GPT2, bifunctional glycerol-3-phosphate/glycerone-phosphate O-acyltransferase GPT2 (Saccharomyces cerevisiae S288c)

Lipid-related gene in the LIPID MAPS Proteome Database (LMP007441). Gene ID 853941. UniProt P36148.

Synonyms: GAT1
EC Number: 2.3.1.15
Catalytic Activity: Acyl-CoA + glycerone phosphate = CoA + acylglycerone phosphate.
Catalytic Activity: Acyl-CoA + sn-glycerol 3-phosphate = CoA + 1- acyl-sn-glycerol 3-phosphate.
Function: G-3-P/dihydroxyacetone phosphate dual substrate-specific sn-1 acyltransferase
Function: G-3-P/dihydroxyacetone phosphate dual substrate-specific sn-1 acyltransferase. {ECO:0000269 PubMed:11544256}.
Pathway: Phospholipid metabolism; CDP-diacylglycerol biosynthesis; CDP-diacylglycerol from sn-glycerol 3-phosphate: step 1/3.
Similarity: Belongs to the GPAT/DAPAT family
Similarity: Belongs to the GPAT/DAPAT family. {ECO:0000305}.
Subcellular Location: Membrane {ECO:0000305}; Multi-pass membrane protein {ECO:0000305}.
Subcellular Location: Membrane ; Multi-pass membrane protein .
KEGG pathways: Glycerolipid metabolism; Glycerophospholipid metabolism; Metabolic pathways
BioCyc pathways: CDP-diacylglycerol biosynthesis; phosphatidate biosynthesis II (the glycerol-3-phosphate pathway); phosphatidate biosynthesis I (the dihydroxyacetone pathway); phosphatidylglycerol biosynthesis; superpathway phosphatidate biosynthesis (yeast); triacylglycerol biosynthesis
GO function: glycerol-3-phosphate O-acyltransferase activity (IDA); glycerone-phosphate O-acyltransferase activity (IDA)
GO process: CDP-diacylglycerol biosynthetic process (IEA); phospholipid biosynthetic process (IDA)
GO component: endoplasmic reticulum (IDA); integral component of membrane (IEA); lipid particle (IDA)
Domains: Phospholipid/glycerol acyltransferase